MNXR153012: aerobactin reductase

Reaction: 2 aerobactin + FAD + 2 Fe(2+) = 2 Aerobactin + FADH2
Not balanced or not checked.
Compounds:
- aerobactin (MNXM1101938; chebi:58396), C22H33N4O13, charge -3, SMILES CC(=O)N(O)CCCC[C@H](NC(=O)CC(O)(CC(=O)N[C@@H](CCCCN(O)C(C)=O)C(=O)[O-])C(=O)[O-])C(=O)[O-]
- FAD (MNXM1364149; chebi:57692), C27H33N9O15P2, charge 0, SMILES CC1=CC2=C(C=C1C)N(C[C@H](O)[C@H](O)[C@H](O)COP(=O)(O)OP(=O)(O)OC[C@H]1O[C@@H](N3C=NC4=C3N=CN=C4N)[C@H](O)[C@@H]1O)C1=NC(=O)NC(=O)C1=N2
- Fe(2+) (MNXM1370983; chebi:29033), Fe, charge 2, SMILES [Fe+2]
- Aerobactin (MNXM1101940; seedM:cpd03294), C22H33FeN4O13, charge -3, SMILES CC(=O)N(O)CCCC[C@H](NC(=O)CC(O)(CC(=O)N[C@@H](CCCCN(O)C(C)=O)C(=O)[O-])C(=O)[O-])C(=O)[O-].[Fe]
- FADH2 (MNXM1105762; chebi:58307), C27H33N9O15P2, charge -2, SMILES CC1=CC2=C(C=C1C)N(C[C@H](O)[C@H](O)[C@H](O)COP(=O)([O-])OP(=O)([O-])OC[C@H]1O[C@@H](N3C=NC4=C3N=CN=C4N)[C@H](O)[C@@H]1O)C1=C(N2)C(=O)NC(=O)N1

The same reaction in each source database:
- ModelSEED rxn08145 (aerobactin reductase; ARBTNR1): FADH2 + 2 Aerobactin = FAD + 2 H+ + 2 Fe+2 + 2 aerobactin minus Fe3
